GABA-A receptor, alpha1-alpha2-beta1-beta2-gamma2
Organism: Homo sapiens
Complex Portal accession: CPX-26403
Also called: GABA-A receptor alpha1-alpha2-beta1-beta2-gamma2; GABRA1-GABRA2-GABRB1-GABRB2-GABRG2 receptor; GABA-A (a1-a2-b1-b2-g2) receptor; Gamma-aminobutyric acid (GABA-A) receptor
Assembly: Heteropentamer

Ligand-gated chloride channel which acts as the main driver of fast inhibitory neurotransmission in the nervous system. GABA (CHEBI:16865), the major inhibitory neurotransmitter in the vertebrate brain, mediates neuronal inhibition by binding to the GABA/benzodiazepine receptor and opening a chloride ion-selective pore. GABA-A receptors assemble in specific combinations of receptor subunits from a pool of nineteen in a cell-type specific manner, giving rise to receptors with distinct distributions and functions in both physiological and disease states. Their many allosteric sites, which bind compounds with anticonvulsant, anti-anxiety, analgesic, sedative and anaesthetic properties make GABA-A receptors attractive drug targets. GABA-A receptors are also found in liver, smooth airways muscle and immune cells.

Properties: Most GABA-A receptors contain one type of alpha and beta subunit, and a single gamma polypeptide in a ratio of 2:2:1. This GABA-A receptor assembly contains 1 x a1, 1 x a2, 1 x b1, 1 x b2 and 1 x g2 subunits ordered either in a b2-a1-g2-b1-a2 (shown here) or a b2-a1-b1-a2-g2 arrangement counterclockwise around a central chloride ion channel gated by GABA and modulated by a variety of different drugs. Neurotransmitter binding site is typically at the extracellular interface between two neighboring subunits, where the principal face (+) is made up of three loops (A, B, and C), and the complementary face (-) of three beta-strands and one loop (D, E, F, or G). Binding sites for GABA and benzodiazepine are thought to be at the b2+/a1- and a1+/g2- at the principal and complementary interfaces, respectively. Receptor components comprise an extracellular domain (ECD) rich in beta-sheets, a transmembrane domain (TMD) consisting of four alpha helices, and two intracellular, unstructured loops; a short M1-2 and a longer M3-4 loop, connecting the alpha-helices. The ECDs harbor the sites for the natural agonist GABA and drugs, such as benzodiazepines, while the TMD hosts the binding site for allosteric modulators such as endogenous neurosteroids. The gamma2 subunit carries the benzodiazepine binding site.

Gene Ontology: GABA-A receptor complex (GO:1902711); GABA-A receptor activity (GO:0004890); chloride channel activity (GO:0005254); benzodiazepine receptor activity (GO:0008503); synaptic transmission, GABAergic (GO:0051932)

Components:
GABRA1 (Gamma-aminobutyric acid receptor subunit alpha-1, UniProt P14867), 1 copy
GABRB1 (Gamma-aminobutyric acid receptor subunit beta-1, UniProt P18505), 1 copy
GABRG2 (Gamma-aminobutyric acid receptor subunit gamma-2, UniProt P18507), 1 copy
GABRA2 (Gamma-aminobutyric acid receptor subunit alpha-2, UniProt P47869), 1 copy
GABRB2 (Gamma-aminobutyric acid receptor subunit beta-2, UniProt P47870), 1 copy

Ligands: Gamma-aminobutyric acid (CHEBI:16865)
PDB structures: 9CXB, 9CTV
EMDB maps: EMD-45984
Evidence: physical interaction evidence used in manual assertion (ECO:0000353); emdb:EMD-45920
References: PMID 37607940, PMID 32879488, PMID 35933426, PMID 34417930, PMID 37892178, PMID 39843743